Text mining of the figure suggests these Homo sapiens genes: IGF1, IGF1R, IRS1, PDK1, PTEN, GSK3B, TSC1, TSC2, MTOR, RPS6

Caption: Schematic representation of insulin and IGF-1 signaling in gray mouse lemursIR and IGF-IR share a similar signaling pathway which invokes downstream changes in two main branches – the mitogenic pathway (Ras/Raf/MEK/ERK) and the metabolic pathway (PI3K/Akt). These act in a coordinated manner to regulate glucose, lipid, and protein metabolism. The targets that exhibited relative changes between control and torpid conditions in each tissue are boxed and the targets examined are highlighted in associated colors (targets depicted in gray were not examined in the present study). Arrowheads denote positive regulatory effects while blunt-ended lines denote negative regulatory effects. Shaded boxes designate the tissue-specific response observed in gray mouse lemur, Microcebus murinus, during torpor. Akt is also known as Protein Kinase B (PKB). IR, insulin receptor; IGF-1R, insulin-like growth factor-1; IRS1, insulin receptor substrate 1; PI3K, phosphoinositide 3-kinase; PIP3, phosphatidylinositol triphosphate; PTEN, phosphatase and tensin homolog; PDK1, phosphoinositide-dependent protein kinase-1; GSK3, glycogen synthase kinase 3; TSC, tuberous sclerosis protein; mTOR, mammalian target of rapamycin; GβL, G-protein β-subunit-like protein; p70S6K, p70S6 kinase; RPS6, ribosomal protein S6; MEK, mitogen-activated protein kinase kinase, ERK1/2, extracellular-signal-regulated kinases 1/2; WAT, white adipose tissue.
Paper: Regulation of the PI3K/AKT Pathway and Fuel Utilization During Primate Torpor in the Gray Mouse Lemur, Microcebus murinus. Shannon N. Tessier, et al. Genomics Proteomics Bioinformatics. 2015 Apr;13(2):91-102. PMC4511781, F1
Pathway figure: Insulin and IGF-1 signaling in gray mouse lemursIR and IGF-IR share a similar signaling pathway which invokes downstream changes in two main branches – the mitogenic pathway (Ras/Raf/MEK/ERK) and the metabolic pathway (PI3K/Akt)
